CXCL13: pathway-derived functional interactions
Reactome functional interaction network. Organism: Homo sapiens.

CXCL13 inhibits (-) and is acted on by [activation, inhibition, shared input] CXCL10.
CXCL13 is acted on by [activation, same complex, shared input] CXCR3.
CXCL13 is functionally linked, without direction, to [same complex, shared input] CXCR5, GNAI1, GNAI2, GNAI3, GNAT3, GNB1, GNG2.
CXCL13 is inhibited by (-) [inhibition] GPSM1, GPSM3.